MIR4435-2HG (Homo sapiens): relations recorded in Comparative Toxicogenomics Database
Pathway Commons computed the links between genes from records about chemicals. Many just mean that two genes share a chemical or a treatment in the cited papers.

MIR4435-2HG has its state changed by AQP7 [PMID 11972053, 32406909]; AQP9 [PMID 11972053, 19341753, 32406909]; AS3MT [PMID 28537708, 32406909]; CTSL [PMID 23968587, 32406909]; GSTO1 [PMID 16930657, 32406909]; PNP [PMID 12928150, 19248796, 32406909]; SLCO1B1 [PMID 16479312, 32406909].
MIR4435-2HG is affected by N,N-diethyl-m-toluamide [PMID 28991164]; Resveratrol [PMID 25888808]; aflatoxin B1 [PMID 30157460]; aristolochic acid A [PMID 33212167]; arsenite(3-) [PMID 32406909]; benzo[a]pyrene [PMID 32234424]; bisphenol A [PMID 25047013, 29275510, 30903817]; cisplatin [PMID 27392435]; doxorubicin [PMID 29803840]; fipronil [PMID 28991164]; gold molecular entity [PMID 34973136]; leflunomide [PMID 28988120]; methylmercury chloride [PMID 28001369]; nickel atom [PMID 24768652, 25583101]; propofol [PMID 35238236]; rotenone [PMID 29955902]; sodium arsenite [PMID 29301061]; trichostatin A [PMID 26705709]; tris(2-butoxyethyl) phosphate [PMID 29024780]; valproic acid [PMID 24935251, 28001369].
MIR4435-2HG is in a complex with G3BP1.